LINC complex, SUN1-KASH5 variant
Organism: Homo sapiens
Complex Portal accession: CPX-2537
Also called: Linker of Nucleoskeleton and Cytoskeleton complex
Assembly: Heterododecamer

Forms immediately below the outer nuclear membrane and traverses the nuclear envelope to mechanically couple cytoskeletal and nuclear components across the nuclear envelope, allowing the transmission of force. KASH5 binds to the dynein motor and through this with the microtubule network.

Properties: Forms a 6:6 complex in which two constituent 3:3 complexes, two SUN trimers and three KASH dimers, are joined by a hinge formed by SUN's trimeric C-terminal heads interacting head-to-head..SUN proteins cross the approximately 50 nm peri-nuclear space and the inner nuclear membrane, enabling their N-termini to bind to nuclear structures. KASH domain proteins cross the outer nuclear membrane and have large cytoplasmic extensions to enable their N-termini to bind to the cytoskeleton. Higher order assemblies allow the formation of a branched LINC complex network

Gene Ontology: meiotic nuclear membrane microtubule tethering complex (GO:0034993); cytoskeleton-nuclear membrane anchor activity (GO:0140444)

Components:
1. SUN1 (SUN domain-containing protein 1, UniProt O94901), 6 copies
2. KASH5 (Protein KASH5, UniProt Q8N6L0), 6 copies

PDB structures: 6R2I
Evidence: physical interaction evidence used in manual assertion (ECO:0000353); intact:EBI-42470530
References: PMID 33393904